Cilengitide
organism not stated, Comparative Toxicogenomics Database, MeSH C422910

Interactions in context:
- Cilengitide results in decreased activity of [ITGA5 protein binds to ITGB3 protein] (PMID 16729916)
- Cilengitide results in decreased activity of [ITGA5 protein binds to ITGB5 protein] (PMID 16729916)
